microRNA: hsa-miR-4773
Species: Homo sapiens
Database: miRTarBase
Content: experimentally tested microRNA to target interactions; genes are those of the organism named

Weak evidence from HITS-CLIP, PMID 19536157 (2):
- FGF1 (fibroblast growth factor 1)
- PGAP4 (post-GPI attachment to proteins GalNAc transferase 4)

Weak evidence from HITS-CLIP, PMID 21572407 (1):
- NUP37 (nucleoporin 37)

Weak evidence from HITS-CLIP, PMID 23313552 (1):
IGFBP3

Weak evidence from HITS-CLIP, PMID 23824327 (10):
TLL1, MDFI, ABCC6, SASH1, SAP30, AFF2, FNIP1, GORASP1, CPSF6, TFCP2

Weak evidence from HITS-CLIP, PMID 24906430 (1):
- BDH1 (3-hydroxybutyrate dehydrogenase 1)

Weak evidence from HITS-CLIP, PMID 28735896 (2):
DLK1, PTPRT

Weak evidence from PAR-CLIP, PMID 20371350 (10):
ZBTB18, PXDN, IGFBP5, HNRNPC, TUBB2A, PTMA, SHLD2, ZNF805, HSPA5, E2F3

Weak evidence from PAR-CLIP, PMID 21572407 (15):
MED10, ARL8A, PHF12, ZNF260, SNCB, MYH2, INTU, UBE2A, RNF146, ANAPC13, RREB1, EXOC5, OTUD3, CCDC83, DECR1

Weak evidence from PAR-CLIP, PMID 22012620 (2):
- ARF6 (ARF GTPase 6)
- PRKD3 (protein kinase D3)

Weak evidence from PAR-CLIP, PMID 22100165 (2):
HAUS6 PAK2

Weak evidence from PAR-CLIP, PMID 23446348 (5):
- AMD1 (adenosylmethionine decarboxylase 1)
- ESPL1 (extra spindle pole bodies like 1, separase)
- FXR1 (FMR1 autosomal homolog 1)
- PPWD1 (peptidylprolyl isomerase domain and WD repeat containing 1)
- ZBTB6 (zinc finger and BTB domain containing 6)

Weak evidence from PAR-CLIP, PMID 23592263 (30):
- MICAL2 (microtubule associated monooxygenase, calponin and LIM domain containing 2)
- KREMEN1 (kringle containing transmembrane protein 1)
- MIGA2 (mitoguardin 2)
- SETD5 (SET domain containing 5)
- ALKBH5 (alkB homolog 5, RNA demethylase)
- PAQR5 (progestin and adipoQ receptor family member 5)
- HAAO (3-hydroxyanthranilate 3,4-dioxygenase)
- LMBR1L (limb development membrane protein 1 like)
- GSE1 (Gse1 coiled-coil protein)
- SHCBP1 (SHC binding and spindle associated 1)
- MAPK13 (mitogen-activated protein kinase 13)
- ZNF436 (zinc finger protein 436)
- MCL1 (MCL1 apoptosis regulator, BCL2 family member)
- TAGLN2 (transgelin 2)
- CALM3 (calmodulin 3)
- SAR1B (secretion associated Ras related GTPase 1B)
- TMPRSS5 (transmembrane serine protease 5)
- IPPK (inositol-pentakisphosphate 2-kinase)
- ZNF740 (zinc finger protein 740)
- SLC29A2 (solute carrier family 29 member 2)
- ZBTB39 (zinc finger and BTB domain containing 39)
- PCBP1 (poly(rC) binding protein 1)
- NPAT (nuclear protein, coactivator of histone transcription)
- CREBRF (CREB3 regulatory factor)
- ALG9 (ALG9 alpha-1,2-mannosyltransferase)
- CDKN1A (cyclin dependent kinase inhibitor 1A)
- SUB1 (SUB1 regulator of transcription)
- POGK (pogo transposable element derived with KRAB domain)
- CELF1 (CUGBP Elav-like family member 1)
- TM9SF1 (transmembrane 9 superfamily member 1)

Weak evidence from PAR-CLIP, PMID 23708386 (1):
- OTUB2 (OTU deubiquitinase, ubiquitin aldehyde binding 2)

Weak evidence from PAR-CLIP, PMID 24398324 (2):
C6orf120 MAPRE3

Weak evidence from PAR-CLIP, PMID 26701625 (9):
- LASP1 (LIM and SH3 protein 1)
- SEC16A (SEC16 homolog A, endoplasmic reticulum export factor)
- TRIM28 (tripartite motif containing 28)
- KHSRP (KH-type splicing regulatory protein)
- PTPN18 (protein tyrosine phosphatase non-receptor type 18)
- UBR4 (ubiquitin protein ligase E3 component n-recognin 4)
- RBM14-RBM4 (RBM14-RBM4 readthrough)
- HSD3B7 (hydroxy-delta-5-steroid dehydrogenase, 3 beta- and steroid delta-isomerase 7)
- ARGLU1 (arginine and glutamate rich 1)

Weak evidence from PAR-CLIP, PMID 27292025 (2):
MORC4, RAB5C
